# Npc1l1, NPC1-like 1 (Mus musculus)

Lipid-related gene in the LIPID MAPS Proteome Database (LMP001873). Gene ID 237636. UniProt Z4YJC9.

Synonyms: 9130221N23Rik; Gm243
Map Location: 11 A1 11
GO function: hedgehog receptor activity (IEA)
GO process: cholesterol homeostasis (IMP); cholesterol transport (IEA)
GO component: integral component of membrane (IEA)
Domains: Niemann-Pick C type protein; Patched; Sterol-sensing domain